Organism: Homo sapiens

Receptors in cell-cell communication lists:
PPARA (Peroxisome proliferator-activated receptor alpha): listed by OmniPath ligrecextra
PPARD (Peroxisome proliferator-activated receptor delta): listed by OmniPath ligrecextra
PPARG (Peroxisome proliferator-activated receptor gamma): listed by OmniPath ligrecextra

Ligand: SULT1E1
Protein name: Sulfotransferase 1E1